Text mining of the figure suggests these Homo sapiens genes: WDTC1, NDP, P2RX2, ENPP1, P2RX3, P2RX1, MFAP1, P2RX6, P2RX4, P2RX7, P2RX5

Caption: Potential effects of renal ectonucleotidases and consequences for activation of purinoceptor subtypes. The major enzymes involved in each degradative pathway are shown in bold print; for more details, see text. The information given in the figure indicates the relative potencies of ATP and ADP with respect to P2X and P2Y receptor subtypes. At sufficiently high concentrations, ATP can activate all P2 receptors other than P2Y6 and P2Y14. It is important to note that nucleotides derived from other bases are also hydrolysed/synthesised by these enzymes, but have been omitted for clarity. Uracil-based nucleotides are particularly significant: UTP is a potent agonist of P2Y2 and P2Y4 subtypes, and its dinucleotide derivative UDP is the major naturally occurring agonist of the P2Y6 subtype. The mechanism(s) of ATP exit from renal cells has/have not been defined. NDP nucleoside diphosphate, NTP nucleoside triphosphate (reproduced from [], with permission from Springer)
Paper: Purinergic signalling in the kidney in health and disease. Geoffrey Burnstock, et al. Purinergic Signal. 2014 Mar;10(1):71-101. PMC3944043, F6
Pathway figure: Effects of renal ectonucleotidases and consequences for activation of purinoceptor subtypes
